MNXR172655: acireductone dioxygenase (Ni(2+)-requiring)

Reaction: 2 H(+) (MNXM1) + formate (MNXM39) + butanoate (MNXM458) + CO (MNXM726637) = O2 (MNXM735438) + 1,2-Dihydroxyhex-1-en-3-one (MNXM819738)
Mass and charge balanced.
Compounds:
- H(+) (MNXM1; mnx:PROTON), H, charge 1, SMILES [H+]
- formate (MNXM39; chebi:15740), CHO2, charge -1, SMILES [H]C(=O)[O-]
- butanoate (MNXM458; chebi:17968), C4H7O2, charge -1, SMILES CCCC(=O)[O-]
- CO (MNXM726637; chebi:17245), CO, charge 0, SMILES [C-]#[O+]
- O2 (MNXM735438; chebi:15379), O2, charge 0, SMILES O=O
- 1,2-Dihydroxyhex-1-en-3-one (MNXM819738; sabiorkM:30733), C6H10O3, charge 0, SMILES CCCC(=O)C(O)=CO
EC numbers: 1.13.11.53 (acireductone dioxygenase (Ni(2+)-requiring))

The same reaction in each source database:
- SABIO-RK 14840: O2 + 1,2-Dihydroxyhex-1-en-3-one = Formate + Butanoate + Carbon monoxide
